IL1-mediated signaling events
Source: NCI Pathway Interaction Database, through Pathway Commons. Organism: Homo sapiens.
Genes (34): CASP1, CHUK, ERC1, IKBKB, IKBKG, IL1A, IL1B, IL1R1, IL1R2, IL1RAP, IL1RN, IRAK1, IRAK3, IRAK4, JUN, MAP2K6, MAP3K3, MAP3K7, MAPK8, MYD88, NFKB1, PIK3CA, PIK3R1, PRKCI, PRKCZ, RELA, SQSTM1, TAB1, TAB2, TICAM2, TOLLIP, TRAF6, UBE2N, UBE2V1
Small molecules (3): Ca ++; GTP; sphingosine 1-phosphate
The pairs below are inferred automatically from reactions and complexes. Any citations are for those, not for the pair itself.

Binary relations derived from the pathway's reactions:
Ca ++ affects MAP2K6 [PMID 8663074, 8974401, 9362518, 9564042, 9639556, 9774977 and 13 more].
GTP affects MAPK8 [PMID 7600581, 7600582, 7652575, 8805275, 8878481, 8910292 and 43 more].
sphingosine 1-phosphate affects MAPK8 [PMID 7600581, 7600582, 7652575, 8805275, 8910292, 9108083 and 18 more].
CASP1 changes the state of IL1B [PMID 1574116, 7878046, 8035875, 8999548, 9121587, 10080100 and 8 more]; IL1R2 [PMID 7878046, 8035875].
IL1B changes the state of IRAK1 [PMID 8599092, 10217414, 11923871, 11960013, 12297423, 12721283 and 3 more]; NFKB1 [PMID 9360994, 9378980, 9973483, 10022265, 10373529, 10802230 and 4 more]; RELA [PMID 9360994, 9378980, 9973483, 10022265, 10373529, 10802230 and 6 more]; TRAF6 [PMID 10802230, 12721283, 14661019, 16354686, 19903815].
Each of IL1R1, IL1RAP changes the state of IRAK1 [PMID 8599092, 10217414, 11923871, 11960013, 12297423, 12721283 and 3 more]; NFKB1 [PMID 9360994, 10373529]; TRAF6 [PMID 12721283].
IRAK1 changes the state of CHUK, IKBKG [PMID 8614802, 8638164, 9744859, 10094049, 10433815, 10606001 and 36 more]; ERC1 [PMID 10747026, 11460167, 17197697]; IKBKB [PMID 8614802, 8638164, 9744859, 10022904, 10094049, 10433815 and 37 more].
IRAK3 changes the state of IL1B, IL1R1, IL1RAP, TOLLIP [PMID 9430229, 10854325, 11960013, 12150927, 12538665, 16831874 and 1 more]; IRAK1, IRAK4, MYD88 [PMID 9430229, 10854325, 11960013, 12150927, 12538665, 14625308 and 2 more].
IRAK4 changes the state of IRAK1 [PMID 8599092, 10217414, 11923871, 11960013, 12217523, 12297423 and 11 more]; TRAF6 [PMID 12721283].
MAP3K3 changes the state of CHUK, IKBKG [PMID 9346241, 9430227, 9819420, 10747026, 10795740, 10958661 and 8 more]; ERC1 [PMID 9346241, 9819420, 10747026, 11460167, 15218148, 16267042 and 1 more]; IKBKB [PMID 9346241, 9430227, 9819420, 10747026, 10795740, 10958661 and 9 more].
MAP3K7 changes the state of CHUK [PMID 8638164, 9430227, 9744859, 10094049, 10606001, 10747026 and 32 more]; ERC1 [PMID 10747026, 11460167, 17197697]; IKBKB [PMID 8638164, 9346484, 9430227, 9744859, 10022904, 10094049 and 86 more]; IKBKG [PMID 8638164, 9430227, 9744859, 10094049, 10606001, 10747026 and 29 more].
MAPK8 changes the state of JUN [PMID 1496019, 1922387, 7600582, 7652575, 7737130, 7744008 and 198 more].
Each of PIK3CA, PIK3R1 changes the state of NFKB1 [PMID 9360994, 10373529].
PRKCI changes the state of CHUK, IKBKB, IKBKG [PMID 8614802, 10433815, 10747026, 11120819, 11175263, 11244088 and 9 more]; ERC1 [PMID 10747026, 11460167, 17197697].
PRKCZ changes the state of CHUK, IKBKG [PMID 8614802, 10433815, 10747026, 11120819, 11175263, 11244088 and 9 more]; ERC1 [PMID 10747026, 11460167, 17197697]; IKBKB [PMID 8614802, 9346484, 10022904, 10195894, 10433815, 10747026 and 60 more].
SQSTM1 changes the state of CHUK, IKBKG [PMID 8614802, 10433815, 10747026, 11120819, 11175263, 11244088 and 9 more]; ERC1 [PMID 10747026, 11460167, 17197697]; IKBKB [PMID 8614802, 10022904, 10433815, 10747026, 11120819, 11175263 and 10 more].
Each of TAB1, TAB2 changes the state of CHUK, IKBKB, IKBKG [PMID 8638164, 9430227, 9744859, 10094049, 10606001, 10747026 and 29 more]; ERC1 [PMID 10747026, 11460167, 17197697].
TICAM2 changes the state of TRAF6 [PMID 12721283].
TRAF6 changes the state of CHUK [PMID 8614802, 8638164, 9008162, 9689078, 9744859, 10094049 and 44 more]; ERC1 [PMID 10747026, 11460167, 17197697]; IKBKB [PMID 8614802, 8638164, 9008162, 9689078, 9744859, 10022904 and 45 more]; IKBKG [PMID 1381359, 8614802, 8638164, 9008162, 9689078, 9744859 and 56 more].
Each of UBE2N, UBE2V1 changes the state of IRAK1 [PMID 10882101, 11460167, 12242293, 15361868, 16884718, 17675297 and 7 more]; MAP3K7, TAB1, TAB2 [PMID 10882101, 11460167, 12242293, 20038579, 22069318]; TRAF6 [PMID 10882101, 11057907, 11460167, 12217523, 12242293, 12620219 and 13 more].
Each of IL1B, IL1R1, IL1RAP controls phosphorylation of IRAK1 [PMID 12721283]; RELA [PMID 9360994, 10373529].
IRAK1 controls phosphorylation of CHUK [PMID 10747026, 11460167, 17197697]; IKBKB [PMID 8638164, 9744859, 10094049, 10606001, 10747026, 10807933 and 20 more].
IRAK3 controls phosphorylation of IRAK1 [PMID 9430229, 10854325, 11960013, 12150927, 12538665].
IRAK4 controls phosphorylation of IRAK1 [PMID 11960013, 12217523, 12620219, 12721283, 12893815, 14625308 and 5 more].
MAP2K6 controls phosphorylation of MAPK8 [PMID 7600581, 7600582, 7652575, 8805275, 8910292, 9108083 and 23 more].
MAP3K3 controls phosphorylation of CHUK [PMID 9346241, 9819420, 10747026, 11460167, 15218148, 16267042 and 1 more]; IKBKB [PMID 9346241, 9819420, 10747026, 11429546, 11460167, 14636585 and 3 more].
MAP3K7 controls phosphorylation of CHUK [PMID 10747026, 11460167, 12217523, 12464174, 12620219, 17197697]; IKBKB [PMID 8638164, 9346484, 9744859, 10022904, 10094049, 10195894 and 74 more]; MAP2K6 [PMID 8533096, 8622669, 8663074, 8974401, 9362518, 9564042 and 29 more].
MAPK8 controls phosphorylation of JUN [PMID 1496019, 1922387, 7600582, 7652575, 7737130, 7744008 and 188 more].
Each of PIK3CA, PIK3R1 controls phosphorylation of RELA [PMID 9360994, 10373529].
Each of PRKCI, SQSTM1 controls phosphorylation of CHUK, IKBKB [PMID 10747026, 11460167, 17197697].
PRKCZ controls phosphorylation of CHUK [PMID 10747026, 11460167, 17197697]; IKBKB [PMID 9346484, 10022904, 10195894, 10747026, 10823818, 11325957 and 48 more].
Each of TAB1, TAB2 controls phosphorylation of CHUK [PMID 10747026, 11460167, 17197697]; IKBKB [PMID 8638164, 9744859, 10094049, 10606001, 10747026, 10807933 and 20 more]; MAP2K6 [PMID 8533096, 8622669, 8663074, 8974401, 9362518, 9564042 and 21 more].
TICAM2 controls phosphorylation of IRAK1 [PMID 12721283].
TRAF6 controls phosphorylation of CHUK [PMID 8638164, 9008162, 9689078, 10094049, 10606001, 10747026 and 23 more]; IKBKB [PMID 8638164, 9008162, 9689078, 9744859, 10094049, 10606001 and 28 more]; MAP2K6 [PMID 8533096, 8622669, 8663074, 8974401, 9362518, 9564042 and 18 more].
Each of UBE2N, UBE2V1 controls transport of MAP3K7, TAB1, TAB2, TRAF6 [PMID 10882101, 11460167, 12242293].
Found in complexes with one another: IRAK1, MAP3K7, TAB1, TAB2, TRAF6 [PMID 10465784, 11460167, 12217523, 12242293, 12496252, 12620219 and 7 more].
Found in complexes with one another: IL1A, IL1R1, IL1RAP, IRAK1, IRAK4, MYD88, TOLLIP [PMID 12217523, 12496252, 12620219, 12893815, 15561601].
Found in complexes with one another: IL1B, IL1R1, IL1RAP, IRAK1, IRAK4, MYD88, TOLLIP [PMID 12620219, 15561601].
Found in complexes with one another: IRAK1, PRKCI, SQSTM1, TRAF6 [PMID 12813044, 15870274].
Found in complexes with one another: IRAK1, PRKCZ, SQSTM1, TRAF6 [PMID 15870274].
Found in complexes with one another: IRAK1, MAP3K3, TRAF6.
Found in complexes with one another: IL1B, IL1R1, IL1RAP, PIK3CA, PIK3R1 [PMID 10372961, 10508235, 11114738, 13678960, 14681455, 15689573 and 7 more].
Found in complexes with one another: IL1B, IL1R1, IL1RAP, IRAK4, TICAM2.
Found in complexes with one another: IL1R1, IL1RN.
Found in complexes with one another: IL1B, IL1R2 [PMID 15561601].
Found in complexes with one another: IL1A, IL1R2 [PMID 15561601].
Found in complexes with one another: CHUK, ERC1, IKBKB, IKBKG [PMID 9346485, 9751059, 9751060, 10893415, 11057907, 11971985 and 10 more].
Found in complexes with one another: IL1R2, IL1RN.
Found in complexes with one another: NFKB1, RELA [PMID 9556555, 9738011, 11973130, 12620219, 12972430, 14707079 and 3 more].
Found in complexes with one another: UBE2N, UBE2V1 [PMID 11057907, 12620219, 12893815, 14681455, 16129784, 16307917 and 1 more].